Organism: Pseudomonas aeruginosa PAO1
Location: Cytoplasmic
General function: negative regulation of transcription, DNA-templated
Specific function: DNA binding

Protein: probable transcriptional regulator (PA1864)